MNXR110754: R07044

Reaction: 15H-11,12-EETA (MNXM6646) + H2O (WATER) = 11,12,15-THETA (MNXM9659)
Mass and charge balanced.
Compounds:
- 15H-11,12-EETA (MNXM6646; chebi:34160), C20H32O4, charge 0, SMILES CCCCC[C@H](O)/C=C/C1OC1C/C=C\C/C=C\CCCC(=O)O
- H2O (WATER; mnx:WATER), H2O, charge 0, SMILES [H]O[H]
- 11,12,15-THETA (MNXM9659; chebi:34128), C20H34O5, charge 0, SMILES CCCCC[C@H](O)/C=C/C(O)C(O)C/C=C\C/C=C\CCCC(=O)O
EC numbers: 1.14.14.1 (unspecific monooxygenase)

The same reaction in each source database:
- KEGG R07044: 15H-11,12-EETA + H2O <=> 11,12,15-THETA
- ModelSEED rxn04850 (R07044): H2O + 15H-11,12-EETA = 11,12,15-THETA
- VMH HMR_0992: 11,12,15-Trihydroxyeicosatrienoic Acid => Water + 11,12-Epoxy-15S-Hydroxy-5Z,8Z,13E-Eicosatrienoic Acid
